Text mining of the figure suggests these Homo sapiens genes: NRAS, BRAF, MTOR, PTEN

Caption: Oncogenic mutations in the BRAF gene lead to constitutive signaling down the MAPK pathway leading to multiple deleterious effects, including tumor cell proliferation, angiogenesis, invasion and metastasis, and resistance to apoptosis. Importantly, this can also lead to immune evasion, and immunogenicity may be increased through treatment with BRAF inhibitors.
Paper: Targeted Therapies Combined with Immune Checkpoint Therapy. Peter A. Prieto, et al. Cancer J. 2016 Mar-Apr;22(2):138-146. PMC6478395, F3
Pathway figure: BRAF mutations on tumor cell survival and the tumor microenvironment
